Eprosartan Drug Metabolism Action Pathway (SMP0143311)

Organism: Homo sapiens
Category: Drug Action

Compounds and other labels in the diagram:
Eprosartan